Organism: Rhizobium leguminosarum bv. viciae 3841
Source: RegPrecise 3
Regulator type: Transcription factor
Regulation mode: repressor
Size: 5 genes in 2 operons
Method: comparative genomics reconstruction; positions are relative to the first gene's start codon

Regulated operons:
- nrdJ. Sites: CCACAACATGTTGTGG at -420 (score 4.7); ATACTATATTTAGTGT at -175 (score 5.5); CCACAAGATACAGGAA at -144 (score 4.4). Genes: nrdJ (RL1945): Ribonucleotide reductase of class II (coenzyme B12-dependent) (EC 1.17.4.1).
- nrdH-nrdI-nrdE-nrdF. Site: GTACCATATCTAGTGT at -508 (score 5). Genes: nrdH (RL4261): Glutaredoxin-like protein NrdH, required for reduction of Ribonucleotide reductase class Ib; nrdI (RL4260): Ribonucleotide reductase stimulatory protein NrdI; nrdE (RL4259): Ribonucleotide reductase of class Ib (aerobic), alpha subunit (EC 1.17.4.1); nrdF (RL4258): Ribonucleotide reductase of class Ib (aerobic), beta subunit (EC 1.17.4.1).

Regulon: NrdR regulon
Biological process: Deoxyribonucleotide biosynthesis
Effector: Deoxyribonucleotides
Regulator family: NrdR
Regulog: NrdR - Rhizobiales
